Organism: Homo sapiens

Steps (the source gives no order):

Step 1: CBX4 (Pc2) SUMOylates HNRNPK with SUMO2
CBX4 (Pc2) SUMOylates HNRNPK at lysine-422 with SUMO2 (Li et al. 2004, Lee et al. 2012, Pelisch et al. 2012, Hendriks et al. 2014, Impens et al. 2014, Tammsalu et al. 2014). (Two molecules of SUMO2 are shown in the reaction in order to represent the oligomeric chains of SUMO2 that are attached to a target protein.) PIAS3 also SUMOylates HNRNPK predominantly with SUMO1 (Lee et al. 2012). HNRNPK is SUMOylated in response to DNA damage and SUMOylation is regulated by HIPK2 and CBX4. SUMOylation of HNRNPK is required for coactivation of TP53 (p53) activated transcription. SUMOylation increases the stability of HNRNPK, the nonSUMOylated form of which is normally ubiquinated by HDM2 (Lee et al. 2012).
HNRNPK + 2 SUMO2:UBE2I => 2 UBE2I + polySUMO2-K422-HNRNPK
Compartment: nucleoplasm
Enzyme or catalyst: PRC1 complex, SUMO transferase activity (active unit: CBX4)
Where:
  SUMO2:UBE2I = complex of UBE2I-G93-SUMO2, SUMO2-C93-UBE2I
  UBE2I-G93-SUMO2: with S-(glycyl)-L-cysteine (Cys-Gly) at 93
  SUMO2-C93-UBE2I: with S-(glycyl)-L-cysteine (Cys-Gly) at 93
  polySUMO2-K422-HNRNPK: with sumoylated lysine at 422
  PRC1 complex = complex of RING1,RNF2, PHC1,PHC2,PHC3, BMI1,PCGF2, SCMH1-2, CBX2,CBX4,CBX8
  RING1,RNF2 = any of RING1, RNF2
  PHC1,PHC2,PHC3 = any of PHC1, PHC2, PHC3
  BMI1,PCGF2 = any of BMI1, PCGF2
  CBX2,CBX4,CBX8 = any of CBX2, CBX4, CBX8
References, PMID: 22825850, 15161980, 25218447, 23092970, 25114211, 24782567
Follows, from another pathway: Transfer of SUMO2 from E1 to UBE2I (UBC9)

Step 2: SUMOylation of NOP58 with SUMO2
NOP58 (NOP5) is SUMOylated at lysine-467 and lysine-497 with SUMO2 (Matic et al. 2010, Westman et al. 2010, Westman and Lamond 2011, Hendriks et al. 2014, Impens et al. 2014, Tammsalu et al. 2014). (Two molecules of SUMO2 are shown for each modification in order to represent the oligomeric chains of SUMO2 that are attached to a target protein.) SUMOylation of NOP58 is required for high affinity binding of snoRNAs by NOP58
NOP58 + 4 SUMO2:UBE2I => 4 UBE2I + polySUMO2-K467,K497-NOP58
Compartment: nucleoplasm
Enzyme or catalyst: SUMO2:UBE2I, SUMO transferase activity (active unit: UBE2I)
Where:
  polySUMO2-K467,K497-NOP58: with sumoylated lysine at 467, sumoylated lysine at 497
References, PMID: 20797632, 25218447, 21647297, 25114211, 24782567, 20797634
Follows, from another pathway: Transfer of SUMO2 from E1 to UBE2I (UBC9)

Step 3: SUMOylation of NOP58 with SUMO1
NOP58 (NOP5) is SUMOylated at lysine-467 and lysine-497 with SUMO1 (Matafora et al. 2009, Westman et al. 2010, Westman and Lamond 2011,Impens et al. 2014). SUMOylation is required for binding of snoRNAs by NOP58.
NOP58 + 2 SUMO1:C93-UBE2I => 2 UBE2I + monoSUMO1-K467,K497-NOP58
Compartment: nucleoplasm
Enzyme or catalyst: SUMO1:C93-UBE2I, SUMO transferase activity (active unit: UBE2I)
Where:
  SUMO1:C93-UBE2I = complex of SUMO1-C93-UBE2I, UBE2I-G97-SUMO1
  SUMO1-C93-UBE2I: with S-(glycyl)-L-cysteine (Cys-Gly) at 93
  UBE2I-G97-SUMO1: with S-(glycyl)-L-cysteine (Cys-Gly) at 97
  monoSUMO1-K467,K497-NOP58: with sumoylated lysine at 467, sumoylated lysine at 497
References, PMID: 20797632, 12196509, 21647297, 25114211, 19596686
Follows, from another pathway: Transfer of SUMO1 from E1 to UBE2I (UBC9)

Step 4: RANBP2 (NUP358) SUMOylates HNRNPC with SUMO1
RANBP2 (NUP358) SUMOylates HNRNPC at lysine-237 of isoform C1 (lysine-250 of the reference isoform C2) with SUMO1 (Vassileva et al. 2004). SUMOylation decreases the interaction of HNRNPC with single-stranded DNA.
HNRNPC + SUMO1:C93-UBE2I => UBE2I + SUMO1-K250-HNRNPC
Compartment: nucleoplasm
Enzyme or catalyst: Nuclear Pore Complex (NPC) [nuclear envelope], SUMO transferase activity (active unit: RANBP2)
Where:
  SUMO1-K250-HNRNPC: with sumoylated lysine at 250
  Nuclear Pore Complex (NPC) = complex of 16 NUP210, 32 Nup107-160 complex, 32 Nup62 Complex, 32 Nup93 complex, 16 Tpr, 16 POM121, 32 Nup50, 8 Nup153, 8 AAAS(1-546), 8 Nup214, 48 RAE1, 8 NUP98, 16 Nup188, 8 RANBP2, 16 NUPL2 (NUP42), 32 NDC1, 32 Nup88, 16 SEH1L-2
  Nup107-160 complex = complex of Nup107, SEC13, NUP98-5, Nup37, Nup133, SEH1L-1, Nup85, Nup160, Nup43
  Nup62 Complex = complex of Nup62, Nup54, NUP58
  NUP58 = any of NUP58-1, NUP58-2
  Nup93 complex = complex of Nup93, NUP35, Nup205, Nup155
  POM121 = any of POM121, POM121C
  NUP98 = any of NUP98-4, NUP98-3
References, PMID: 15082759
Follows, from another pathway: Transfer of SUMO1 from E1 to UBE2I (UBC9)

Participating genes (47): AAAS, BMI1, CBX2, CBX4, CBX8, HNRNPC, HNRNPK, NDC1, NOP58, NUP107, NUP133, NUP153, NUP155, NUP160, NUP188, NUP205, NUP210, NUP214, NUP35, NUP37, NUP42, NUP43, NUP50, NUP54, NUP58, NUP62, NUP85, NUP88, NUP93, NUP98, PCGF2, PHC1, PHC2, PHC3, POM121, POM121C, RAE1, RANBP2, RING1, RNF2, SCMH1, SEC13, SEH1L, SUMO1, SUMO2, TPR, UBE2I

These steps make up the pathway: SUMOylation of RNA binding proteins
Reactome R-HSA-4570464

Parent pathway: SUMO E3 ligases SUMOylate target proteins

SUMOylation of RNA-binding proteins (Li et al. 2004, reviewed in Filosa et al. 2013) alters their interactions with nucleic acids and with proteins. Whereas SUMOylation of HNRNPC decreases its affinity for nucleic acid (ssDNA), SUMOylation of NOP58 is required for binding of snoRNAs. SUMOylation of HNRNPK is required for its coactivation of TP53-dependent transcription.
References, PMID: 15161980, 23979992